EC 2.7.13.1: protein-histidine pros-kinase

Other names: histidine kinase; histidine protein kinase; HK2; protein histidine kinase; protein kinase (histidine)
Class: Transferases (EC 2.-.-.-) > Transferring phosphorus-containing groups (EC 2.7.-.-) > Protein-histidine kinases (EC 2.7.13.-)
Reaction catalysed:
- L-histidyl-[protein] + ATP = N(pros)-phospho-L-histidyl-[protein] + ADP + H(+)
Rhea reactions: L-histidyl-[protein] + ATP = N(pros)-phospho-L-histidyl-[protein] + ADP + H(+) (RHEA:22720)
Comments:
- A number of histones can act as acceptor.
- Formerly EC 2.7.3.11.
